Astrocytes and neuronal activity play distinct, cooperative roles in neuronal redox homeostasis
Adaptive regulation of the brain’s antioxidant defences by neurons and astrocytes. Paul S. Baxter, et al. Free Radic Biol Med. 2016 Nov;100:147-152. PMC5145800, F1

Astrocytes and neuronal activity play distinct, cooperative roles in neuronal redox homeostasis. Astrocytes respond to mild oxidative stress and other inducers of the Nrf2 pathway by turning on a program of Nrf2-mediated antioxidant gene expression, with consequent synthesis of GSH. GSH is exported via Mrp1 and degraded (by Ggt1), with one or more degradation products taken up by neurons and fed into their own GSH biosynthesis pathway. Thus, while astrocytes provided support in providing the building blocks for GSH production, neurons still require the capacity to make use of these raw materials. This capacity is controlled by synaptic activity-induced signaling pathways, via the transcriptional control of a number of key genes involved in GSH synthesis, peroxidation and recycling.

Possible Homo sapiens genes, matched automatically to the figure's text: KEAP1, CUL3, GSR, GCLM, TXN, CAT, MAF, GCLC, GCK
